Paper: PMC5947533
Pathway figure: Identification of a fluorometabolite from Streptomyces sp. MA37: (2R3S4S)-5-fluoro-2,3,4-trihydroxypentanoic acid
